Organism: Homo sapiens
Source: CellPhoneDB, functional category of intercellular communication
Parent category: receptor

Members (5):
1. KIR2DL1, KIR2DL3, KIR3DL1, KIR3DL2, KIR3DS1

Category: kir